Automatic matches of the figure's words to Homo sapiens gene names (unchecked): NRF1, RBBP8, AN, G3BP1, USP10, SCAP, ATF4, PTH, ICAM1, SOD2, ACACA, ALDOC, FASN, PFKM, LDHA, LDHB, CPT1A, HMGCS1, CD36, SCD, LDLR, ELOVL6

Caption: MetaCore-generated pathway showing differentially expressed genes involved in sirtuin 6 regulation and function. Experimental data from all three GSE data sets are linked to and visualized on the maps as thermometer-like figures. Upward thermometers have red color and indicate upregulated signals and downward (blue) ones indicate downregulated expression levels of the genes. Annotations are listed in supplemental materials.
Paper: Molecular Pathway Analysis Indicates a Distinct Metabolic Phenotype in Women With Right-Sided Colon Cancer. Yazhi Sun, et al. Transl Oncol. 2020 Jan;13(1):42-56. PMC6883319, F4
Pathway figure: MetaCore-generated pathway showing differentially expressed genes involved in sirtuin 6 regulation and function
